# Quiescent center, root

Organism: Arabidopsis thaliana
Source: GreenCells
Tissue: root

Published markers (55):
- AAE12 (acyl activating enzyme 12): AAE12; https://doi.org/10.1104/pp.18.01482
- ABCB3 (P-glycoprotein 3): ABCB3; https://doi.org/10.1104/pp.18.01482
- AGL21 (AGAMOUS-like 21): AGL21; https://doi.org/10.1104/pp.18.01482
- AIL6 (AINTEGUMENTA-like 6): AIL6; https://doi.org/10.1104/pp.18.01482
- APL4 (Glucose-1-phosphate adenylyltransferase family protein): APL4; https://doi.org/10.1104/pp.18.01482
- ASPGB1 (N-terminal nucleophile aminohydrolases (Ntn hydrolases) superfamily protein): AT3G16150; https://doi.org/10.1104/pp.18.01482
- AT1G21440 (Phosphoenolpyruvate carboxylase family protein): AT1G21440; https://doi.org/10.1104/pp.18.01482
- AT1G22160 (senescence-associated family protein (DUF581)): AT1G22160; https://doi.org/10.1104/pp.18.01482
- AT1G23000 (Heavy metal transport/detoxification superfamily protein): AT1G23000; https://doi.org/10.1104/pp.18.01482
- AT1G49110 (uncharacterized protein): -; https://doi.org/10.1016/j.molp.2021.01.001
- AT1G53860 (Remorin family protein): AT1G53860; https://doi.org/10.1104/pp.18.01482
- AT1G65920 (Regulator of chromosome condensation (RCC1) family with FYVE zinc finger domain-containing protein): AT1G65920; https://doi.org/10.1104/pp.18.01482
- AT2G38370 (weak chloroplast movement under blue light protein (DUF827)): AT2G38370; https://doi.org/10.1104/pp.18.01482
- AT2G38970 (Zinc finger (C3HC4-type RING finger) family protein): AT2G38970; https://doi.org/10.1104/pp.18.01482
- AT2G45340 (Leucine-rich repeat protein kinase family protein): AT2G45340; https://doi.org/10.1104/pp.18.01482
- AT3G13510 (carboxyl-terminal peptidase, putative (DUF239)): AT3G13510; https://doi.org/10.1104/pp.18.01482
- AT3G51720 (WEB family protein (DUF827)): AT3G51720; https://doi.org/10.1104/pp.18.01482
- AT3G53040 (late embryogenesis abundant protein, putative / LEA protein): AT3G53040; https://doi.org/10.1104/pp.18.01482
- AT4G09940 (P-loop containing nucleoside triphosphate hydrolases superfamily protein): AT4G09940; https://doi.org/10.1104/pp.18.01482
- AT4G35070 (SBP (S-ribonuclease binding protein) family protein): AT4G35070; https://doi.org/10.1104/pp.18.01482
- AT5G06440 (polyketide cyclase/dehydrase/lipid transport superfamily protein): AT5G06440; https://doi.org/10.1104/pp.18.01482
- AT5G41620 (intracellular protein transporter USO1-like protein): AT5G41620; https://doi.org/10.1104/pp.18.01482
- AT5G45780 (Leucine-rich repeat protein kinase family protein): AT5G45780; https://doi.org/10.1104/pp.18.01482
- ATOEP16-2 (Mitochondrial import inner membrane translocase subunit Tim17/Tim22/Tim23 family protein): OEP162; https://doi.org/10.1104/pp.18.01482
- BBM (Integrase-type DNA-binding superfamily protein): BBM; https://doi.org/10.1104/pp.18.01482
- COBL1 (COBRA-like protein 1 precursor): COBL1; https://doi.org/10.1104/pp.18.01482
- CYP79B3 (cytochrome P450, family 79, subfamily B, polypeptide 3): CYP79B3; https://doi.org/10.1104/pp.18.01482
- CYSD2 (cysteine synthase D2): CYSD2; https://doi.org/10.1104/pp.18.01482
- DUF9 (agenet domain protein (DOMAIN OF UNKNOWN FUNCTION 724 9)): DUF9; https://doi.org/10.1104/pp.18.01482
- LP1 (lipid transfer protein 1): LTP1; https://doi.org/10.1104/pp.18.01482
- LSU2 (response to low sulfur 2): LSU2; https://doi.org/10.1104/pp.18.01482
- MGP (C2H2 and C2HC zinc fingers superfamily protein): MGP; https://doi.org/10.1104/pp.18.01482
- MYB56 (myb domain protein 56): AtMYB56; https://doi.org/10.1104/pp.18.01482
- NAP (NAC-like, activated by AP3/PI): NAC029; https://doi.org/10.1104/pp.18.01482
- NPY4 (Phototropic-responsive NPH3 family protein): NPY4; https://doi.org/10.1104/pp.18.01482
- NTT (C2H2-type zinc finger family protein): WIP2; https://doi.org/10.1104/pp.18.01482
- NUC-L2 (nucleolin like 2): NUCL2; https://doi.org/10.1104/pp.18.01482
- PAN (bZIP transcription factor family protein): PAN; https://doi.org/10.1104/pp.18.01482
- PDX1L4 (putative PDX1-like protein 4): PDX1L4; https://doi.org/10.1104/pp.18.01482
- PHB (Homeobox-leucine zipper family protein / lipid-binding START domain-containing protein): ATHB-14; https://doi.org/10.1104/pp.18.01482
- PI (K-box region and MADS-box transcription factor family protein): PI; https://doi.org/10.1104/pp.18.01482
- PLP6 (PATATIN-like protein 6): PLP6; https://doi.org/10.1104/pp.18.01482
- PLT1 (Integrase-type DNA-binding superfamily protein): PLT1; https://doi.org/10.1104/pp.18.01482
- PLT2 (Integrase-type DNA-binding superfamily protein): PLT2; https://doi.org/10.1104/pp.18.01482
- RGF1 (root meristem growth factor 1): RGF1; https://doi.org/10.1016/j.devcel.2022.01.008
- RGF3 (root meristem growth factor): RGF3; https://doi.org/10.1104/pp.18.01482
- RGF8 (root meristem growth factor): RGF8; https://doi.org/10.1104/pp.18.01482
- RIP5 (ROP interactive partner 5): ICR3; https://doi.org/10.1104/pp.18.01482
- TAF13 (TBP-associated factor 13): TAF13; https://doi.org/10.1104/pp.18.01482
- TEL1 (terminal EAR1-like 1): TEL1; https://doi.org/10.1016/j.devcel.2022.01.008
- TKL (TIC-like protein): ATTKL; https://doi.org/10.1104/pp.18.01482
- UGT78D1 (UDP-glucosyl transferase 78D1): UGT78D1; https://doi.org/10.1104/pp.18.01482
- UNE16 (Homeodomain-like superfamily protein): UNE16; https://doi.org/10.1104/pp.18.01482
- WIP4 (WIP domain protein 4): AT3G20880; https://doi.org/10.1016/j.devcel.2022.01.008
- WOX5 (WUSCHEL related homeobox 5): WOX5; https://doi.org/10.1016/j.molp.2021.01.001
